MNXR95075: 5-hydroxybenzimidazole methyltransferase

Reaction: 2 S-adenosyl-L-homocysteine + 5,6-dimethylbenzimidazole + NADP(+) + H2O = 5-hydroxybenzimidazole + 2 S-adenosyl-L-methionine + NADPH
Not balanced or not checked.

The same reaction in each source database:
- BiGG 5HBZIDMT (5-hydroxybenzimidazole methyltransferase): 2 S-Adenosyl-L-homocysteine + 5,6-Dimethylbenzimidazole + H+ + H2O H2O + Nicotinamide adenine dinucleotide phosphate = 2 S-Adenosyl-L-methionine + Nicotinamide adenine dinucleotide phosphate - reduced + 5-hydroxybenzimidazole
